zifrosilone
Canis lupus familiaris, Comparative Toxicogenomics Database, MeSH C082826

Zifrosilone results in decreased activity of protein:
- ACHE (PMID 7821680)
